MNXR192886: reaction in the MetaNetX namespace

Reaction: [ClbG aminomalonyltransferase]-aminomalonyl-L-serine + a holo [ClbK polyketide synthase] = aminomalonyl-[ClbK polyketide synthase] + a [ClbG aminomalonyltransferase]-L-serine
Mass and charge balanced.
Compounds:
- [ClbG aminomalonyltransferase]-aminomalonyl-L-serine (MNXM1133982; metacycM:Aminomalonyl-ClbG), C6H8N2O5*2, charge 0, SMILES [*]N[C@@H](COC(=O)[C@@H]([NH3+])C(=O)[O-])C([*])=O
- a holo [ClbK polyketide synthase] (MNXM1134228; metacycM:ClbK-PKS), C14H25N3O8PS*2, charge -1, SMILES [*]N[C@@H](COP(=O)([O-])OCC(C)(C)[C@@H](O)C(=O)NCCC(=O)NCCS)C([*])=O
- aminomalonyl-[ClbK polyketide synthase] (MNXM1133983; metacycM:Aminomalonyl-ClbK-PKS), C17H28N4O11PS*2, charge -1, SMILES [*]N[C@@H](COP(=O)([O-])OCC(C)(C)[C@@H](O)C(=O)NCCC(=O)NCCSC(=O)[C@@H]([NH3+])C(=O)[O-])C([*])=O
- a [ClbG aminomalonyltransferase]-L-serine (MNXM1134224; metacycM:ClbG-Serine), C3H5NO2*2, charge 0, SMILES [*]N[C@@H](CO)C([*])=O

The same reaction in each source database:
- MetaCyc RXN-21125: [ClbG aminomalonyltransferase]-aminomalonyl-L-serine + a holo [ClbK polyketide synthase] => aminomalonyl-[ClbK polyketide synthase] + a [ClbG aminomalonyltransferase]-L-serine
